Pathway figure: Cross-Links of Endoplasmic Reticulum Stress, Autophagy, and Neurodegeneration in Parkinson’s Disease
Paper: The Cross-Links of Endoplasmic Reticulum Stress, Autophagy, and Neurodegeneration in Parkinson’s Disease. Haigang Ren, et al. Front Aging Neurosci. 2021;13:691881. PMC8218021, F3
Candidate Homo sapiens genes, from OCR of the figure and alias matching: BCL2, ATG5, ATG10, GABARAP, ATG3, ATF4, ATG16L1, ATG12, NBR1, ATG7, DAPK1, TRAF2, FOXO1

Caption: The cross-links between ER stress/UPR and autophagy. PERK-mediated ATF4 translation induces CHOP. The transcriptional factors ATF4 and CHOP induce multiple ATG genes and autophagy regulatory factors alone or together. PERK also activates the MKK4/p38 pathway for CMA activation by phosphorylating LAMP2A. ATF6f activates the expression of GRP78, which inhibits AKT/mTORC1 activation, and DAPK1, which phosphorylates BECLIN1 to induce autophagy. IRE1α activation leads to JNK signaling, which induces BECLIN1 expression and also phosphorylates BCL2 to dissociate BECLIN1 for autophagy activation. XBP1s generation by IRE1α activation also transcriptionally activates BECLIN1 expression.
